One subsystem of Zhuang2011 - Ecoli FBA with membrane economics (BioModels MODEL1105030000), a genome-scale metabolic model of Escherichia coli: 4 reactions and 4 genes.

reaction | equation | compartment | EC | gene rule | PMID
glyoxalate carboligase | 2 Glyoxylate + H → 2-Hydroxy-3-oxopropanoate + CO2 | cytoplasm | 4.1.1.47 | gcl | -
glycerate kinase | ATP + R-Glycerate → 3-Phospho-D-glycerate + ADP + H | cytoplasm | 2.7.1.31 | glxK | -
Glycolate dehydrogenase NAD | Glyoxylate + H + Nicotinamide-adenine-dinucleotide--reduced → Glycolate + Nicotinamide-adenine-dinucleotide | cytoplasm | 1.1.1.26, 1.1.1.29, 1.1.1.79 | ghrB or ghrA | -
Glycolate dehydrogenase NADP | Glyoxylate + H + Nicotinamide-adenine-dinucleotide-phosphate--reduced → Glycolate + Nicotinamide-adenine-dinucleotide-phosphate | cytoplasm | 1.1.1.79 | ghrB or ghrA | -

Subsystem: Glyoxylate Metabolism